# Ferrous succinate Drug Metabolism (SMP0130556, PW132224)

Organism: Homo sapiens
Category: Metabolite Pathway / Metabolic

## Description
Ferrous succinate is a drug that is not metabolized by the human body as determined by current research and biotransformer analysis. Ferrous succinate passes through the liver and is then excreted from the body mainly through the kidney.

## Proteins
Solute carrier organic anion transporter family member 1B1 (SLCO1B1, Q9Y6L6)

## Compounds and other labels in the diagram
Liver; Succinate

## References
PMID 29126136, PMID 10358072, PMID 10601278, PMID 10644574